Organism: Arabidopsis thaliana
Source: AraCyc 15.0

Reactions in order:
1. oleoyl-CoA + a glycerolipid <=> a [glycerolipid]-oleate + coenzyme A (EC 2.3.1.23)
   enzyme: lysophospholipid oleoyltransferase, encoded by LPLAT1 (At1g12640); evidence: experimental, PMID 24189065
2. a [glycerolipid]-oleate + oxygen + 2 ferrocytochrome b5 + 2 H+ => a [glycerolipid]-ricinoleate + H2O + 2 ferricytochrome b5 (EC 1.14.18.4)
   no enzyme is linked to this step in the database
3. a [glycerolipid]-ricinoleate + coenzyme A <=> ricinoleoyl-CoA + a glycerolipid (EC 2.3.1.23)
   no enzyme is linked to this step in the database

Genes (1): LPLAT1

The pathway described above is: ricinoleate biosynthesis

Identifier: PWY-7618
Pathway class: Hydroxylated Fatty Acid Biosynthesis; Unsaturated Fatty Acid Biosynthesis
Linked pathways: oleoyl-CoA -> oleate biosynthesis I (plants)
Evidence: experimental
References: PMID 7624314

Summary:
General Background

Plants contain significant amounts of hydroxy fatty acids in their sphingolipids. Ricinoleate occurs throughout the plant kingdom and is common in some species in particular. Castor oil extracted from Ricinus communis contains almost 90% ricinoleate. Ricinoleate is produced in large scale and used to produce sebacate, which is used in the production of some types of nylon and for production of high temperature greases for jet engines. 

About This Pathway

The seeds of Arabidopsis [PMID 11171267] and Ricinus [PMID 16661734] accumulate the hydroxylated fatty acid ricinoleate. The key enzyme in ricinoleate biosynthesis is EC 1.14.18.4, phosphatidylcholine 12-monooxygenase [PMID 9680976].

The enzyme was originally characterized from Ricinus communis (castor bean). It is only expressed in developing seeds [PMID 17672910, 22319559] and s very similar to membrane-bound desaturases [PMID 7624314].

The in vivo substrate for the enzyme is 1-acyl-2-oleoyl-sn-glycero-3-phosphocholine [PMID 8784737]. Although enzymes that liberate free fatty acids from their lipid and CoA derivatives exist in the cell, free fatty acids are considered toxic and therefore are very rare inside the cell (Ed Cahoon 2013, personal communication).
